A compound

## Properties
  Formula: C2H6OS
  Exact mass: 78.0139
  Mol weight: 78.14

## Reactions
  this compound + H2O + NAD+ <=> Dimethyl sulfone + NADH + H+ (R09498, EC 1.8.1.17)
  Dimethyl sulfide + 2 Ferricytochrome c2 + H2O <=> this compound + 2 Ferrocytochrome c2 + 2 H+ (R09500, EC 1.8.2.4)
  Dimethyl sulfide + Menaquinone + H2O <=> this compound + Menaquinol (R09501, EC 1.8.5.3)
  Dimethyl sulfide + NADH + H+ + Oxygen <=> this compound + NAD+ + H2O (R12319, EC 1.14.13.245)
  this compound + NADH + H+ + Oxygen <=> Dimethyl sulfone + NAD+ + H2O (R12320, EC 1.14.13.245)

## Pathways
  Sulfur metabolism (map00920)
  Metabolic pathways (map01100)
  Microbial metabolism in diverse environments (map01120)

The compound described above: Dimethyl sulfoxide
KEGG compound C11143
Also called: DMSO

## Comment
  Same as: D01043

## Cross-references
  CAS: 67-68-5
  PubChem: 13325
  ChEBI: 28262
  PDB-CCD: DMS[PDBj]
  NIKKAJI: J1.933J
